# DRAM1
Type: protein
Organism: Homo sapiens
Identifier: Q8N682
Protein name: DNA damage-regulated autophagy modulator protein 1

Curated causal relations that act on it:
TFEB (Transcription factor EB) increases the expression of DRAM1 by transcriptional regulation (indirect).
  Evidence (PMID 33176151): Among the differentially expressed genes, we detected upregulation of known targets in TFEB-WT and TFEB-nuc cells (Figure 2B; Tables S1 and S2), including genes functioning in lysosomal and autophagy pathways Using quantitative PCR (qPCR), we validated expression patterns observed by RNA sequencing for selected genes (CTSD, SQSTM1, MCOLN1, IL33, FAP, GPNMB, IFI30, FOLR1, and G0S2)